A lipid-related gene of Macaca mulatta (LIPID MAPS Proteome Database).

Catalytic Activity: ATP + H(2)O + phospholipid(Side 1) = ADP + phosphate + phospholipid(Side 2).
GO function: ATP binding (IEA); cation-transporting ATPase activity (IEA); magnesium ion binding (IEA); phospholipid-translocating ATPase activity (IEA)
GO component: integral component of membrane (IEA)
Domains: ATPase_P-typ_transduc_dom_A; Cation_transp_P_typ_ATPase; HAD-like domain; P-type ATPase, cytoplasmic domain N; P-type ATPase, phosphorylation site; P-type ATPase, subfamily IV

This is ATP8A1, ATPase, aminophospholipid transporter (APLT), class I, type 8A, member 1 (Macaca mulatta).